TNFR2 (TNFRSF1B-TRAIL)
Signalling relations curated in SPIKE. Organism: Homo sapiens.

- Complex with members: TNFRSF1B, TNFSF10
- Downstream: TNFR2 activates (+) BCL2L11 by transcription regulation [Malhi 2008, PMID 18471544]